KLHL14 (kelch-like 14 (Drosophila))
Signalling relations curated in SPIKE. Organism: Homo sapiens.

Upstream: MYC inhibits (-) KLHL14 by transcription regulation. MYC putative target genes [Zeller 2006, PMID 17093053]
Upstream: CREB1 activates (+) KLHL14 by transcription regulation. CREB1 TF target genes [Sherman 2010, PMID 20864035]